A biochemical reaction

Equation
Octanoyl-[acp] + H2O <=> Acyl-carrier protein + Octanoic acid

Compounds
- H2O (C00001, H2O)
- Acyl-carrier protein (C00229, HSR)
- Octanoyl-[acp] (C05752, C8H15OSR)
- Octanoic acid (C06423, C8H16O2)

Substrate-product pairs
- Octanoyl-[acp] / Octanoic acid (RC00014)
- Acyl-carrier protein / Octanoyl-[acp] (RC00039)

Pathways
- Fatty acid biosynthesis (map00061)
- Metabolic pathways (map01100)

The reaction described above: octanoyl-[acyl-carrier protein] hydrolase
KEGG reaction R08157

Enzymes
- dodecanoyl-[acyl-carrier-protein] hydrolase (EC 3.1.2.21)

Orthologs
- medium-chain acyl-[acyl-carrier-protein] hydrolase (MCH, K01071): human OLAH
- fatty acyl-ACP thioesterase B (FATB, K10781): Arabidopsis FATB

Cross-references
- RHEA: 30134
